MNXR118882: reaction in the MetaNetX namespace

Reaction: dTDP-3-acetamido-3,6-dideoxy-alpha-D-glucose (MNXM1100489) + CoA (MNXM727276) = acetyl-CoA (MNXM1104266) + H(+) (MNXM1) + dTDP-3-amino-3,6-dideoxy-alpha-D-glucose (MNXM2224)
Mass and charge balanced.
Compounds:
- dTDP-3-acetamido-3,6-dideoxy-alpha-D-glucose (MNXM1100489; keggC:C22257), C18H29N3O15P2, charge 0, SMILES CC(=O)N[C@@H]1[C@@H](O)[C@@H](OP(=O)(O)OP(=O)(O)OC[C@H]2O[C@@H](N3C=C(C)C(=O)NC3=O)C[C@@H]2O)O[C@H](C)[C@H]1O
- CoA (MNXM727276; chebi:57287), C21H32N7O16P3S, charge -4, SMILES CC(C)(COP(=O)([O-])OP(=O)([O-])OC[C@H]1O[C@@H](N2C=NC3=C2N=CN=C3N)[C@H](O)[C@@H]1OP(=O)([O-])[O-])[C@@H](O)C(=O)NCCC(=O)NCCS
- acetyl-CoA (MNXM1104266; chebi:57288), C23H34N7O17P3S, charge -4, SMILES CC(=O)SCCNC(=O)CCNC(=O)[C@H](O)C(C)(C)COP(=O)([O-])OP(=O)([O-])OC[C@H]1O[C@@H](N2C=NC3=C2N=CN=C3N)[C@H](O)[C@@H]1OP(=O)([O-])[O-]
- H(+) (MNXM1; mnx:PROTON), H, charge 1, SMILES [H+]
- dTDP-3-amino-3,6-dideoxy-alpha-D-glucose (MNXM2224; chebi:63265), C16H26N3O14P2, charge -1, SMILES CC1=CN([C@H]2C[C@H](O)[C@@H](COP(=O)([O-])OP(=O)([O-])O[C@H]3O[C@H](C)[C@@H](O)[C@H]([NH3+])[C@H]3O)O2)C(=O)NC1=O
EC numbers: 2.3.1; 2.3.1.-

The same reaction in each source database:
- KEGG R12549: Acetyl-CoA + dTDP-3-amino-3,6-dideoxy-D-glucose <=> CoA + dTDP-3-acetamido-3,6-dideoxy-alpha-D-glucose
- MetaCyc RXN-14735: dTDP-3-amino-3,6-dideoxy-alpha-D-glucopyranose + acetyl-CoA => dTDP-3-acetamido-3,6-dideoxy-alpha-D-glucopyranose + coenzyme A + H+
- ModelSEED rxn45218: Acetyl-CoA + dTDP-3-amino-3,6-dideoxy-alpha-D-glucopyranose = CoA + H+ + dTDP-3-acetamido-3,6-dideoxy-alpha-D-glucopyranose
